Curated chemical-gene interactions, Comparative Toxicogenomics Database
Organism: Salmo salar

The compound results in decreased expression of mRNA:
- PPARA, PPARG (PMID 27484134)

The compound results in decreased expression of protein:
- PPARA, PPARG (PMID 27484134)

Effects on cell and tissue processes:
- the compound results in increased lipid catabolic process, in Liver (PMID 27484134)

Compound: tris(2-butoxyethyl) phosphate (MeSH C013320)
